A KEGG ortholog group

Pathways:
Plant-pathogen interaction (map04626)

Functional classification:
Enzymes > 3. Hydrolases > 3.2  Glycosylases > 3.2.1  Glycosidases, i.e. enzymes that hydrolyse O- and S-glycosyl compounds > 3.2.1.8  this ortholog

Name of this ortholog: endo-1,4-beta-xylanase
KEGG ortholog K01181
Symbol: Xyn, EIX
EC: 3.2.1.8

Genes in model organisms:
Bacillus subtilis subsp. subtilis 168: xynA

Cross-references:
COG: COG3693
GO: 0031176

References:
Bauer S et al. Development and application of a suite of polysaccharide-degrading enzymes for analyzing plant cell walls. Proc Natl Acad Sci U S A 103:11417-22 (2006) doi:10.1073/pnas.0604632103
Dean JFD et al. Generation of internal amino acid sequences without peptide purification. Amino acid sequencing of the ethylene biosynthesis inducing xylanase from Trichodernza viride. Protein Pept Lett 1:149-156 (1994) doi:10.2174/0929866501666220424233441
Furman-Matarasso N et al. A point mutation in the ethylene-inducing xylanase elicitor inhibits the beta-1-4-endoxylanase activity but not the elicitation activity. Plant Physiol 121:345-51 (1999) doi:10.1104/pp.121.2.345
He P et al. Elicitation and suppression of microbe-associated molecular pattern-triggered immunity in plant-microbe interactions. Cell Microbiol 9:1385-96 (2007) doi:10.1111/j.1462-5822.2007.00944.x
